MNXR200905: reaction in the MetaNetX namespace

Reaction: reduced [NADPH--hemoprotein reductase] (MNXM1090405) + 5beta-cholestane-3alpha,7alpha,12alpha-triol (MNXM730486) + O2 (MNXM735438) = oxidized [NADPH--hemoprotein reductase] (MNXM1090406) + 5beta-cholestane-3alpha,7alpha,12alpha,25-tetrol (MNXM1371510) + H2O (WATER)
Not balanced or not checked.
Compounds:
- reduced [NADPH--hemoprotein reductase] (MNXM1090405; rheaG:11964)
- 5beta-cholestane-3alpha,7alpha,12alpha-triol (MNXM730486; chebi:16496), C27H48O3, charge 0, SMILES CC(C)CCC[C@@H](C)[C@H]1CC[C@H]2[C@@H]3[C@H](O)C[C@@H]4C[C@H](O)CC[C@]4(C)[C@H]3C[C@H](O)[C@]12C
- O2 (MNXM735438; chebi:15379), O2, charge 0, SMILES O=O
- oxidized [NADPH--hemoprotein reductase] (MNXM1090406; rheaG:11965)
- 5beta-cholestane-3alpha,7alpha,12alpha,25-tetrol (MNXM1371510; chebi:169973), C27H48O4, charge 0, SMILES C[C@H](CCCC(C)(C)O)[C@H]1CC[C@H]2[C@@H]3[C@H](O)C[C@@H]4C[C@H](O)CC[C@]4(C)[C@H]3C[C@H](O)[C@]12C
- H2O (WATER; mnx:WATER), H2O, charge 0, SMILES [H]O[H]

The same reaction in each source database:
- Rhea 67396: 5beta-cholestane-3alpha,7alpha,12alpha-triol + reduced [NADPH--hemoprotein reductase] + O2 = 5beta-cholestane-3alpha,7alpha,12alpha,25-tetrol + oxidized [NADPH--hemoprotein reductase] + H2O + H(+)
